Organism: Petunia hybrida (Petunia)

Sub-pathway: L-arogenate from prephenate (L-Asp route)
Step 1 of 1: Bifunctional aspartate aminotransferase and glutamate/aspartate-prephenate aminotransferase, gene PPA-AT, UniProt E9L7A5, EC 2.6.1.1, 2.6.1.78, 2.6.1.79
  L-aspartate + 2-oxoglutarate = oxaloacetate + L-glutamate [RHEA:21824] PMID:21102469
  prephenate + L-aspartate => L-arogenate + oxaloacetate [RHEA:20445] PMID:21102469
  prephenate + L-glutamate => L-arogenate + 2-oxoglutarate [RHEA:22880] PMID:21102469
  Cofactors: pyridoxal 5'-phosphate
  Location: Plastid, chloroplast
  Evidence for the pathway: experimental (PMID:21102469)

Sub-pathway: L-arogenate from prephenate (L-Glu route)
Step 1 of 1: Bifunctional aspartate aminotransferase and glutamate/aspartate-prephenate aminotransferase, gene PPA-AT, UniProt E9L7A5, EC 2.6.1.1, 2.6.1.78, 2.6.1.79
  L-aspartate + 2-oxoglutarate = oxaloacetate + L-glutamate [RHEA:21824] PMID:21102469
  prephenate + L-aspartate => L-arogenate + oxaloacetate [RHEA:20445] PMID:21102469
  prephenate + L-glutamate => L-arogenate + 2-oxoglutarate [RHEA:22880] PMID:21102469
  Cofactors: pyridoxal 5'-phosphate
  Location: Plastid, chloroplast
  Evidence for the pathway: experimental (PMID:21102469)

Sub-pathway: L-phenylalanine from L-arogenate
Step 1 of 1: Arogenate dehydratase 1, gene ADT1, UniProt D3U715, EC 4.2.1.91
  L-arogenate + H(+) => L-phenylalanine + CO2 + H2O [RHEA:12536] PMID:20215586
  Location: Plastid, chloroplast stroma
  Function: Converts L-arogenate produced from the shikimate-chorismate pathway into phenylalanine (Phe) (PubMed:20215586). Involved in floral volatile benzenoids and phenylpropanoids (FVBP) production (PubMed:20215586).
  Evidence for the pathway: experimental (PMID:20215586)
Step 1 of 1: Arogenate dehydratase 2, gene ADT2, UniProt D3U716, EC 4.2.1.91, 4.2.1.51
  prephenate + H(+) => 3-phenylpyruvate + CO2 + H2O [RHEA:21648] PMID:20215586
  L-arogenate + H(+) => L-phenylalanine + CO2 + H2O [RHEA:12536] PMID:20215586
  Location: Plastid, chloroplast stroma
  Function: Converts the prephenate and L-arogenate produced from the shikimate-chorismate pathway into 3-phenylpyruvate and phenylalanine (Phe), respectively (PubMed:20215586). Involved in floral volatile benzenoids and phenylpropanoids (FVBP) production (By similarity).
  Evidence for the pathway: experimental (PMID:20215586)
Step 1 of 1: Arogenate dehydratase 3, gene ADT3, UniProt D3U717, EC 4.2.1.91, 4.2.1.51
  prephenate + H(+) => 3-phenylpyruvate + CO2 + H2O [RHEA:21648] PMID:20215586
  L-arogenate + H(+) => L-phenylalanine + CO2 + H2O [RHEA:12536] PMID:20215586
  Location: Plastid, chloroplast stroma
  Function: Converts the prephenate and L-arogenate produced from the shikimate-chorismate pathway into 3-phenylpyruvate and phenylalanine (Phe), respectively (PubMed:20215586). Involved in floral volatile benzenoids and phenylpropanoids (FVBP) production (By similarity).
  Evidence for the pathway: experimental (PMID:20215586)

Pathway: L-phenylalanine biosynthesis (amino-acid biosynthesis) in Petunia hybrida (Petunia).
